MNXR201758: reaction in the MetaNetX namespace

Reaction: (22R)-hydroxy-3-oxo-chol-4-ene-24-oyl-CoA (MNXM1377732) = (22E)-3-oxochola-4,22-dien-24-oyl-CoA (MNXM722941) + H2O (WATER)
Mass and charge balanced.

The same reaction in each source database:
- Rhea 72575: (22E)-3-oxochola-4,22-dien-24-oyl-CoA + H2O = (22R)-hydroxy-3-oxo-chol-4-ene-24-oyl-CoA
